Pathway: ajmaline biosynthesis
Organism: Rauvolfia serpentina (Serpentine wood) (Ophioxylon serpentinum)

Class: Alkaloid biosynthesis

Member: Acetylajmalan esterase, gene AAE, UniProt Q3MKY2, EC 3.1.1.80
  17-O-acetylajmaline + H2O => ajmaline + acetate + H(+) [RHEA:22124] PMID:16133216
  17-O-acetylnorajmaline + H2O => norajmaline + acetate + H(+) [RHEA:23796] PMID:16133216
  Function: Acetylesterase involved in the biosynthesis of ajmaline-type monoterpenoid indole alkaloids (MIAs) natural products, important plant-derived pharmaceuticals used in the therapy of heart disorders (PubMed:16133216). Deacetylates 17-O-acetylajmaline and 17-O-acetylnorajmaline to produce ajmaline and norajmaline, but is inactive toward other acetylated alkaloids (PubMed:16133216).
  Evidence for the pathway: experimental (PMID:16133216)
Member: Acetylajmalan esterase 1, gene AAE1, UniProt P0DXJ4, EC 3.1.1.80
  17-O-acetylnorajmaline + H2O => norajmaline + acetate + H(+) [RHEA:23796] PMID:38212296
  17-O-acetylajmaline + H2O => ajmaline + acetate + H(+) [RHEA:22124]
  Function: Acetylesterase involved in the biosynthesis of ajmaline-type monoterpenoid indole alkaloids (MIAs) natural products, important plant-derived pharmaceuticals used in the therapy of heart disorders (PubMed:38212296). Deacetylates 17-O-acetylnorajmaline to produce norajmaline (PubMed:38212296). May also catalyze the conversion of 17-O-acetylajmaline to ajmaline (By similarity).
  Evidence for the pathway: experimental (PMID:38212296)
Member: Acetylajmalan esterase 2, gene AAE2, UniProt P0DXJ5, EC 3.1.1.80
  17-O-acetylnorajmaline + H2O => norajmaline + acetate + H(+) [RHEA:23796] PMID:38212296
  17-O-acetylajmaline + H2O => ajmaline + acetate + H(+) [RHEA:22124]
  Function: Acetylesterase involved in the biosynthesis of ajmaline-type monoterpenoid indole alkaloids (MIAs) natural products, important plant-derived pharmaceuticals used in the therapy of heart disorders (PubMed:38212296). Deacetylates 17-O-acetylnorajmaline to produce norajmaline (PubMed:38212296). May also catalyze the conversion of 17-O-acetylajmaline to ajmaline (By similarity).
  Evidence for the pathway: experimental (PMID:38212296)
Member: Vinorine synthase, gene ACT, UniProt Q70PR7, EC 2.3.1.160
  16-epivellosimine + acetyl-CoA => vinorine + CoA [RHEA:24016] PMID:15110860
  Regulation: Complete inhibition by 4-(2-aminoethyl)-benzenesulfonyl fluoride (AEBSF), N-tosyl-L-phenylalanine chloromethylketone (TPCK), Hg(2+) and diethyl-pyrocarbonate (DEPC) (PubMed:15110860). 50% inhibition by N-(N-(L-3-trans-carboxirane-2-carbonyl)-L-leucyl)-agmanitine (E-64), N-alpha-p-tosyl-L-lysine chloromethylketone (TLCK) and phenylmethylsulfonyl fluoride (PMSF) (PubMed:15110860).
  Function: Acetyltransferase involved in the biosynthesis of ajmaline-type monoterpenoid indole alkaloids (MIAs) natural products, important plant-derived pharmaceuticals used in the therapy of heart disorders (PubMed:15110860, PubMed:38212296). Catalyzes the conversion of 16-epivellosimine to vinorine, precursor of vomilenine, an intermediate chemical in the biosynthesis of ajmaline (PubMed:15110860). Acts on gardneral, but not on polyneuridine aldehyde or N-methylgardneral (PubMed:15110860).
  Evidence for the pathway: experimental (PMID:15110860, PMID:38212296)
Member: Ajmaline N-methyltransferase, gene ANMT, UniProt A0A075D654, EC 2.1.1.393
  ajmaline + S-adenosyl-L-methionine => 4-methylajmaline + S-adenosyl-L-homocysteine + H(+) [RHEA:79631] PMID:27122470
  norajmaline + S-adenosyl-L-methionine => 4-methylnorajmaline + S-adenosyl-L-homocysteine + H(+) [RHEA:79627] PMID:27122470
  Location: Vacuole membrane
  Evidence for the pathway: experimental (PMID:27122470)
Member: 1,2-Dihydrovomilenine reductase, gene DHVR, UniProt A0A0U3S9Q3, EC 1.3.1.73, 1.5.1.-
  (2R)-1,2-dihydrovomilenine + NADPH + 2 H(+) => 17-O-acetylnorajmaline + NADP(+) [RHEA:12320] PMID:12391554, PMID:38212296
  vomilenine + NADPH + H(+) => (20S)-19,20-dihydrovomilenine + NADP(+) [RHEA:79635] PMID:26715562, PMID:38212296
  Cofactors: Zn(2+)
  Location: Cytoplasm
  Function: Alcohol dehydrogenase involved in the biosynthesis of ajmaline-type monoterpenoid indole alkaloids (MIAs) natural products, important plant-derived pharmaceuticals used in the therapy of heart disorders (PubMed:26715562, PubMed:38212296). Catalyzes the conversion of 1,2-dihydrovomilenine to 17-O-acetylnorajmaline, an intermediate chemical in the biosynthesis of ajmaline (PubMed:12391554, PubMed:26715562, PubMed:38212296). Also able, with a lower efficiency, to convert vomilenine into 19,20-dihydrovomilenine (PubMed:26715562, PubMed:38212296).
  Evidence for the pathway: experimental (PMID:12391554, PMID:26715562, PMID:38212296)
Member: Geissoschizine synthase, gene GS, UniProt P0DXJ1, EC 1.3.1.36
  4,21-dehydrogeissoschizine + NADPH => (19E)-geissoschizine + NADP(+) [RHEA:11376]
  Cofactors: Zn(2+)
  Function: Alcohol dehydrogenase involved in the biosynthesis of ajmaline-type monoterpenoid indole alkaloids (MIAs) natural products, important plant-derived pharmaceuticals used in the therapy of heart disorders (PubMed:38212296). Catalyzes iminium reduction on 4,21-dehydrogeissoschizine to produce 19E-geissoschizine, precursor of vomilenine, an intermediate chemical in the biosynthesis of ajmaline (By similarity).
  Evidence for the pathway: experimental (PMID:38212296)
Member: Norajmaline N-methyltransferase, gene NNMT, UniProt A0A075D6M1, EC 2.1.1.392
  norajmaline + S-adenosyl-L-methionine => ajmaline + S-adenosyl-L-homocysteine + H(+) [RHEA:79599] PMID:27122470, PMID:38212296
  4-methylnorajmaline + S-adenosyl-L-methionine => 4-methylajmaline + S-adenosyl-L-homocysteine + H(+) [RHEA:79603] PMID:27122470
  Location: Vacuole membrane
  Function: N-methyltransferase involved in the biosynthesis of ajmaline-type monoterpenoid indole alkaloids (MIAs) natural products, important plant-derived pharmaceuticals used in the therapy of heart disorders (PubMed:27122470, PubMed:38212296). Catalyzes the indole N-methylation of norajmaline to produce ajmaline (PubMed:27122470, PubMed:38212296). Also able, with a lower efficiency, to mediate the conversion of 4-methylnorajmaline to 4-methylajmaline (PubMed:27122470).
  Evidence for the pathway: experimental (PMID:27122470, PMID:38212296)
Member: Polyneuridine aldehyde esterase, gene PNAE, UniProt Q9SE93, EC 3.1.1.78
  polyneuridine aldehyde + H2O => 16-epivellosimine + methanol + CO2 [RHEA:17501] PMID:10691977, PMID:12071952
  Regulation: Inhibited by DEPC and HgCl(2).
  Evidence for the pathway: experimental (PMID:10691977, PMID:12071952, PMID:38212296)
Member: Sarpagan bridge enzyme 1, gene SBE1, UniProt P0DO13, EC 1.14.19.81
  (19E)-geissoschizine + reduced [NADPH--hemoprotein reductase] + O2 => polyneuridine aldehyde + oxidized [NADPH--hemoprotein reductase] + 2 H2O + H(+) [RHEA:58124] PMID:29942076
  tetrahydroalstonine + A + reduced [NADPH--hemoprotein reductase] + O2 => alstonine + AH2 + oxidized [NADPH--hemoprotein reductase] + 2 H2O + H(+) [RHEA:58128] PMID:29942076
  ajmalicine + A + reduced [NADPH--hemoprotein reductase] + O2 => serpentine + AH2 + oxidized [NADPH--hemoprotein reductase] + 2 H2O + H(+) [RHEA:58132] PMID:29942076
  Cofactors: heme
  Location: Endoplasmic reticulum membrane; Single-pass type II membrane protein
  Evidence for the pathway: experimental (PMID:29942076, PMID:38212296)
Member: Sarpagan bridge enzyme 2, gene SBE2, UniProt P0DXJ2, EC 1.14.14.-
  (19E)-geissoschizine + reduced [NADPH--hemoprotein reductase] + O2 => polyneuridine aldehyde + oxidized [NADPH--hemoprotein reductase] + 2 H2O + H(+) [RHEA:58124]
  tetrahydroalstonine + A + reduced [NADPH--hemoprotein reductase] + O2 => alstonine + AH2 + oxidized [NADPH--hemoprotein reductase] + 2 H2O + H(+) [RHEA:58128]
  ajmalicine + A + reduced [NADPH--hemoprotein reductase] + O2 => serpentine + AH2 + oxidized [NADPH--hemoprotein reductase] + 2 H2O + H(+) [RHEA:58132]
  Cofactors: heme
  Location: Endoplasmic reticulum membrane; Single-pass type II membrane protein
  Function: Monooxygenase involved in the biosynthesis of ajmaline-type monoterpenoid indole alkaloids (MIAs) natural products, important plant-derived pharmaceuticals used in the therapy of heart disorders (PubMed:38212296). Converts by cyclization the strictosidine-derived geissoschizine to the sarpagan alkaloid polyneuridine aldehyde, precursor of vomilenine, an intermediate chemical in the biosynthesis of ajmaline (By similarity). Converts by aromatization the tetrahydro-beta-carboline alkaloids tetrahydroalstonine and ajmalicine to the corresponding beta-carboline alkaloids alstonine and serpentine, respectively (By similarity).
  Evidence for the pathway: experimental (PMID:38212296)
Member: Strictosidine-O-beta-D-glucosidase, gene SGR1, UniProt Q8GU20, EC 3.2.1.105
  3alpha(S)-strictosidine + H2O => strictosidine aglycone + D-glucose [RHEA:12917] PMID:17890378
  Function: Glucosidase specifically involved in alkaloid biosynthesis leading to the accumulation of several alkaloids, including ajmaline, an important plant-derived pharmaceutical used in the therapy of heart disorders.
  Evidence for the pathway: experimental (PMID:17890378, PMID:22004291, PMID:38212296)
Member: Vinorine hydroxylase, gene VH, UniProt A0A218NGS0, EC 1.14.14.104
  vinorine + reduced [NADPH--hemoprotein reductase] + O2 => vomilenine + oxidized [NADPH--hemoprotein reductase] + H2O + H(+) [RHEA:17257] PMID:28654178, PMID:38212296
  vomilenine => perakine [RHEA:81403] PMID:28654178
  Cofactors: heme
  Location: Membrane; Single-pass membrane protein
  Function: A cytochrome P450 monooxygenase involved in the biosynthesis of ajmaline-type monoterpenoid indole alkaloids (MIAs) natural products, important plant-derived pharmaceuticals used in the therapy of heart disorders (PubMed:28654178, PubMed:38212296). Catalyzes the hydroxylation of vinorine to vomilenine, an intermediate chemical in the biosynthesis of ajmaline (PubMed:28654178, PubMed:38212296). Supports also vomilenine isomerization to perakine (PubMed:28654178).
  Evidence for the pathway: experimental (PMID:28654178, PMID:38212296)
Member: Vomilenine reductase, gene VR, UniProt P0DXJ3, EC 1.5.1.32
  vomilenine + NADPH + H(+) => (2R)-1,2-dihydrovomilenine + NADP(+) [RHEA:16409] PMID:11937349, PMID:38212296
  Cofactors: Zn(2+)
  Regulation: Inhibited by EDTA and p-hydroxymercuribenzoate, a sulfhydryl reagent.
  Location: Cytoplasm
  Function: Alcohol dehydrogenase involved in the biosynthesis of ajmaline-type monoterpenoid indole alkaloids (MIAs) natural products, important plant-derived pharmaceuticals used in the therapy of heart disorders (PubMed:11937349, PubMed:38212296). Catalyzes the conversion of vomilenine to 1,2-dihydrovomilenine, an intermediate chemical in the biosynthesis of ajmaline (PubMed:11937349, PubMed:38212296).
  Evidence for the pathway: experimental (PMID:11937349, PMID:38212296)
